il4 (ZFIN:ZDB-GENE-100204-1)
GO-CAM causal activity model. Organism: Danio rerio.

Annotated activities:
- il4 acts causally upstream of or within B cell proliferation [PMID 22547699]
- il4 acts causally upstream of or within regulation of T-helper 2 cell cytokine production [PMID 22547699]